# secondary-alkyl amine dehydrogenase [NAD(P)+]
KEGG ortholog K25950
Symbol: amdH
EC: 1.4.1.28

Functional classification:
- KEGG Orthology (KO) > Not Included in Pathway or Brite > Unclassified: metabolism > Enzymes with EC numbers
- Enzymes > 1. Oxidoreductases > 1.4  Acting on the CH-NH2 group of donors > 1.4.1  With NAD+ or NADP+ as acceptor > 1.4.1.28  secondary-alkyl amine dehydrogenase [NAD(P)+]

Cross-references:
- COG: COG3804

References:
- Mayol O et al. A family of native amine dehydrogenases for the asymmetric reductive amination of ketones. Nature Catalysis 2:324-333 (2019) doi:10.1038/s41929-019-0249-z
- Lee S et al. The reductive amination of carbonyl compounds using native amine dehydrogenase from Laribacter hongkongensis. Biotechnol Bioprocess Eng 26:384-391 (2021) doi:10.1007/s12257-021-0113-2
